MNXR102282: Cytochrome P450 2F1

Reaction: naphthalene 1,2-oxide (MNXM12425) + NADP(+) (MNXM5) + H2O (WATER) = naphthalene (MNXM1363334) + H(+) (MNXM1) + O2 (MNXM735438) + NADPH (MNXM738702)
Mass and charge balanced.
Compounds:
- naphthalene 1,2-oxide (MNXM12425; chebi:52431), C10H8O, charge 0, SMILES C1=CC=C2C(=C1)C=CC1OC21
- NADP(+) (MNXM5; chebi:58349), C21H25N7O17P3, charge -3, SMILES NC(=O)C1=CC=C[N+]([C@@H]2O[C@H](COP(=O)([O-])OP(=O)([O-])OC[C@H]3O[C@@H](N4C=NC5=C4N=CN=C5N)[C@H](OP(=O)([O-])[O-])[C@@H]3O)[C@@H](O)[C@H]2O)=C1
- H2O (WATER; mnx:WATER), H2O, charge 0, SMILES [H]O[H]
- naphthalene (MNXM1363334; chebi:16482), C10H8, charge 0, SMILES C1=CC=C2C=CC=CC2=C1
- H(+) (MNXM1; mnx:PROTON), H, charge 1, SMILES [H+]
- O2 (MNXM735438; chebi:15379), O2, charge 0, SMILES O=O
- NADPH (MNXM738702; chebi:57783), C21H26N7O17P3, charge -4, SMILES NC(=O)C1=CN([C@@H]2O[C@H](COP(=O)([O-])OP(=O)([O-])OC[C@H]3O[C@@H](N4C=NC5=C4N=CN=C5N)[C@H](OP(=O)([O-])[O-])[C@@H]3O)[C@@H](O)[C@H]2O)C=CC1

The same reaction in each source database:
- BiGG P4502F1 (Cytochrome P450 2F1): H2O H2O + Nicotinamide adenine dinucleotide phosphate + Naphthalene epoxide = H+ + Nicotinamide adenine dinucleotide phosphate - reduced + O2 O2 + Naphthalene
